gamma-Glutamyltranspeptidase Deficiency
Source: PathBank, through Pathway Commons. Organism: Homo sapiens.
These relations were computed from reaction records, so a cited paper may support only one of the underlying steps.

Network:
- ANPEP catalyses a step that precedes the step catalysed by GCLC, GCLM [PMID 12675513].
- CASP7 catalyses a step that precedes the step catalysed by GCLC, GCLM.
- Each of GCLC, GCLM catalyses a step that precedes the step catalysed by GGCT [PMID 7826375, 9675072, 17932939, 18515354]; GSS [PMID 447639, 7646467, 7826375, 8896573, 9675072, 10369661 and 1 more].
- GGCT catalyses a step that precedes the step catalysed by GCLC, GCLM [PMID 10515893, 10733484, 12663448, 17932939, 18515354]; OPLAH [PMID 2570694, 9516961, 9751079, 17932939, 18515354, 21651516 and 1 more].
- GGT6 catalyses a step that precedes the step catalysed by ANPEP, CASP7; GCLC, GCLM [PMID 9080, 19463, 2573352, 7826375, 8813074, 9675072 and 7 more].
- GSS catalyses a step that precedes the step catalysed by GPX1 [PMID 807573, 2501828, 3457020, 5549561, 6816802, 7646467 and 9 more].
- GSTO2 catalyses a step that precedes the step catalysed by GGT6.
- OPLAH catalyses a step that precedes the step catalysed by GCLC, GCLM [PMID 7826375, 9516961, 9675072, 9751079, 10515893, 10733484 and 3 more].
- Each of S-(methyl)glutathione, L-alanine is consumed under control of GGT6.
- Each of ATP, L-glutamic acid, L-cysteine is consumed under control of GCLC, GCLM.
- glycine is consumed under control of GSS.
- hydrogen peroxide is consumed under control of GPX1 [PMID 807573, 3457020, 5549561, 8204670, 8428933, 10833429 and 10 more].
- glutathione is consumed under control of GGT6 [PMID 9080, 19463, 2573352, 8813074, 17924658, 18357469 and 2 more]; GPX1 [PMID 10833429, 10919671, 12398934, 12829378, 23152058, 25047527]; GSR, GSTO2.
- L-gamma-glutamyl-L-cysteine is consumed under control of GGCT, GSS.
- glutathione disulfide is consumed under control of GSR.
- 5-oxo-L-proline is consumed under control of OPLAH.
- bromomethane is consumed under control of GSTO2.
- L-cysteinylglycine is consumed under control of ANPEP [PMID 6126478, 12675513]; CASP7.
- gamma-Glu-Ala is consumed under control of GGCT [PMID 2570694].
- Each of S-(methyl)glutathione, 5-oxo-L-proline is used to produce L-glutamic acid.
- Each of ATP, L-glutamic acid, L-cysteine is used to produce ADP, L-gamma-glutamyl-L-cysteine, phosphoric acid.
- Each of glycine, glutathione disulfide is used to produce glutathione.
- hydrogen peroxide is used to produce glutathione disulfide.
- glutathione is used to produce L-cysteinylglycine, S-(methyl)glutathione, gamma-Glu-Ala, glutathione disulfide, hydrogen bromide.
- L-alanine is used to produce L-cysteinylglycine [PMID 7892271]; gamma-Glu-Ala.
- L-gamma-glutamyl-L-cysteine is used to produce 5-oxo-L-proline, L-cysteine, glutathione.
- bromomethane is used to produce S-(methyl)glutathione, hydrogen bromide.
- L-cysteinylglycine is used to produce L-cysteine, glycine [PMID 6126478, 12675513].
- gamma-Glu-Ala is used to produce 5-oxo-L-proline, L-alanine.
- ANPEP controls production of L-cysteine, glycine [PMID 6126478, 12675513].
- CASP7 controls production of L-cysteine, glycine.
- Each of GCLC, GCLM controls production of ADP, L-gamma-glutamyl-L-cysteine, phosphoric acid.
- GGCT controls production of L-alanine [PMID 2570694]; 5-oxo-L-proline, L-cysteine.
- GGT6 controls production of L-cysteinylglycine, L-glutamic acid, gamma-Glu-Ala.
- GPX1 controls production of glutathione disulfide.
- GSR controls production of glutathione [PMID 18638483]; glutathione disulfide.
- GSS controls production of glutathione [PMID 18487201].
- GSTO2 controls production of S-(methyl)glutathione, hydrogen bromide.
- OPLAH controls production of L-glutamic acid.
- ATP reacts with L-cysteine, L-glutamic acid.
- glycine reacts with L-gamma-glutamyl-L-cysteine.
- L-glutamic acid reacts with L-cysteine.
- hydrogen peroxide reacts with glutathione [PMID 3619451, 3693360, 9639555, 10833429, 10919671, 12398934 and 5 more].
- glutathione reacts with L-alanine, bromomethane.
- Found in complexes with one another: GCLC, GCLM [PMID 9675072, 9841880, 14681455, 21657237].

Genes (11): ANPEP, CASP7, GCLC, GCLM, GGCT, GGT6, GPX1, GSR, GSS, GSTO2, OPLAH
Small molecules (17): 5-oxo-L-proline; ADP; ATP; L-alanine; L-cysteine; L-cysteinylglycine; L-gamma-glutamyl-L-cysteine; L-glutamic acid; S-(methyl)glutathione; bromomethane; gamma-Glu-Ala; glutathione; glutathione disulfide; glycine; hydrogen bromide; hydrogen peroxide; phosphoric acid